Automatic matches of the figure's words to Homo sapiens gene names (unchecked): NLRP3, C3, GFAP

Caption: Mechanistic crosstalk between microglia and astrocytes in major depressive disorder (MDD). The figure illustrates the mechanistic interactions between microglia and astrocytes under pathological conditions associated with MDD. Quiescent microglia become activated in response to pathogen‐associated molecular patterns (PAMPs), damage‐associated molecular patterns (DAMPs), and psychosocial stress via pattern recognition receptors (PRRs), Toll‐like receptors (TLRs), and the NOD‐like receptor thermal protein domain‐associated protein (NLRP3) inflammasome pathway. Upon activation, microglia adopt a pro‐inflammatory phenotype and release cytokines such as tumor necrosis factor‐alpha (TNF‐α), interleukin‐1 beta (IL‐1β), IL‐6, and IL‐18, as well as adenosine triphosphate (ATP) and complement proteins (C1q, C3). Astrocytes, initially exhibiting a neuroprotective A2 phenotype, respond to these inflammatory signals and convert to a neurotoxic A1 phenotype. A1 astrocytes are characterized by increased expression of glial fibrillary acidic protein (GFAP), excessive secretion of glutamate and d‐serine, exacerbating excitotoxic stress in microglia, and the release of ATP and lactate. Lactate induces metabolic activation of quiescent microglia and contributes to histone lactylation, an epigenetic modification that sustains the A1 reactive state. Furthermore, A1 astrocytes secrete pro‐inflammatory cytokines (TNF‐α, IL‐1β, IL‐6, interferon‐gamma [IFN‐γ]), amplifying immune responses and facilitating recruitment of peripheral immune cells, such as monocytes and T cells. Astrocyte‐derived ATP also drive calcium signaling cascades that activates purinergic P2X7 receptors on microglia, further enhancing microglial inflammatory activation. This reciprocal signaling establishes a positive feedback loop between microglia and astrocytes, perpetuating neuroinflammation and neuronal stress. In contrast, A2 astrocytes, which are associated with regenerative processes such as neurogenesis and tissue repair are functionally suppressed under MDD‐associated conditions. The cumulative outcome of this glial interplay includes chronic neuroinflammation, impaired neuroplasticity, synaptic loss, and the emergence of mood and cognitive symptoms characteristic of MDD
Paper: Role of astrocyte in neuroinflammation‐induced loss in neuroplasticity and subsequent onset of depression: A systematic review. Gaurav Singhal, et al. Neuroprotection. 2025 Sep;3(3). PMC12699557, F2
Pathway figure: Mechanistic crosstalk between microglia and astrocytes in major depressive disorder (MDD)
